EC 2.3.1.316: N-hydroxyputrescine acetyltransferase

Reaction catalysed:
- N-hydroxyputrescine + acetyl-CoA = N(1)-acetyl-N(1)-hydroxyputrescine + CoA
Comments:
- The enzyme, characterized from the bacterium Acinetobacter baumannii ATCC 17978, participates in the biosynthesis of fimsbactin siderophores.
Class: Transferases (EC 2.-.-.-) > Acyltransferases (EC 2.3.-.-) > Transferring groups other than amino-acyl groups (EC 2.3.1.-)
Rhea reactions: N-hydroxyputrescine + acetyl-CoA = N(1)-acetyl-N(1)-hydroxyputrescine + CoA (RHEA:79183)
Pathways recorded on its proteins:
- Siderophore biosynthesis (1)

Swiss-Prot proteins (1 in 1 organisms):
- Acinetobacter baumannii (strain ATCC 17978 / DSM 105126 / CIP 53.77 / LMG 1025 / NCDC KC755 / 5377): fbsK (P0DXD7)
